Regulon: LtbR regulon
Species: Bifidobacterium longum NCC2705
Database: RegPrecise 3
Biological process: Leucine biosynthesis
Regulator family: IclR
Regulator locus tag: BL1261
Regulog: LtbR - Bifidobacteriaceae
Regulator type: Transcription factor
Regulation mode: repressor
Size: 3 genes in 2 operons
Method: comparative genomics reconstruction; positions are relative to the first gene's start codon

Regulated operons:
- leuC-leuD. Site: CATCTCACATAGTGAAATA at -276 (score 6.2). Genes: leuC (BL1262): 3-isopropylmalate dehydratase large subunit (EC 4.2.1.33); leuD (BL1263): 3-isopropylmalate dehydratase small subunit (EC 4.2.1.33).
- ltbR. Site: TATTTCACTATGTGAGATG at -60 (score 6.2). Genes: ltbR (BL1261): Leucine biosynthesis transcriptional regulator LtbR, IclR family.
